Protein: CENPT (centromere protein T)
Species: Homo sapiens
Database: PhosphoSitePlus regulatory sites
Protein type: DNA replication
UniProt: Q96BT3

Modified sites with a known effect (5):
- T11 phosphorylation: HNPDSDStPRTLLRR | domain CENP-T_N | function: molecular association, regulation; intracellular localization | process: cell cycle regulation | protein binding: HEC1 (induced) | note: kinetochore formation, induced; localization of Ndc80/Hec1, controls kinetochore assembly, increases cell viability; KMN network recruitment | PMID 21529714; 25660545; 38168769
- T27 phosphorylation: LDTADPRtPRRPRSA | domain CENP-T_N | function: molecular association, regulation; intracellular localization | process: cell cycle regulation | protein binding: HEC1 (induced) | note: kinetochore formation, induced; localization of Ndc80/Hec1, controls kinetochore assembly, increases cell viability | PMID 21529714; 38168769
- S47 phosphorylation: RALLETAsPRKLSGQ | domain CENP-T_N | function: intracellular localization | process: cell cycle regulation | note: localization of Ndc80/Hec1, controls kinetochore assembly, increases cell viability | PMID 21529714
- T85 phosphorylation: SGHLEEQtPRTLLKN | domain CENP-T_N | function: molecular association, regulation | protein binding: HEC1 (induced) | note: kinetochore formation, induced; KMN network recruitment | PMID 25660545; 38168769
- T195 phosphorylation: SLNLTFAtPLQPQSV | domain CENP-T_N | function: molecular association, regulation; intracellular localization | process: cell cycle regulation | note: localization of Ndc80/Hec1, controls kinetochore assembly, increases cell viability; KMN network recruitment | PMID 21529714; 25660545
